TWIST2 (twist family bHLH transcription factor 2)
Homo sapiens, CollecTRI

Content: signed transcription factor to target gene interactions collected from curated and text-mined resources

Activated targets (12):
- AKR1C2 (aldo-keto reductase family 1 member C2): SIGNOR, TRRUST; PMID 19051271
- ATM (ATM serine/threonine kinase): SIGNOR, TRRUST; PMID 19051271
- CD44 (CD44 molecule (IN blood group)): SIGNOR, TRRUST; PMID 17487558
- CTPS1 (CTP synthase 1): SIGNOR, TRRUST; PMID 19051271
- FN1 (fibronectin 1): TRRUST; PMID 20646316
- FOS (Fos proto-oncogene, AP-1 transcription factor subunit): SIGNOR, TRRUST; PMID 19051271
- GDF15 (growth differentiation factor 15): SIGNOR, TRRUST; PMID 19051271
- ICAM1 (intercellular adhesion molecule 1): SIGNOR, TRRUST; PMID 17487558
- ITGB1 (integrin subunit beta 1): SIGNOR, TRRUST; PMID 17487558
- MMP2 (matrix metallopeptidase 2): TRRUST; PMID 20646316
- NR2F1 (nuclear receptor subfamily 2 group F member 1): SIGNOR, TRRUST; PMID 19051271
- TNF (tumor necrosis factor): CytReg; PMID 16831897

Repressed targets (15):
- CDH1 (cadherin 1): SIGNOR, TRRUST; PMID 19581928, 21796367
- CDH2 (cadherin 2): TRRUST; PMID 19581928, 21796367
- CDKN1A (cyclin dependent kinase inhibitor 1A): ExTRI, NTNU curated; PMID 18211587
- CKM (creatine kinase, M-type): ExTRI, GEREDB; PMID 18211587
- ERBB3 (erb-b2 receptor tyrosine kinase 3): SIGNOR, TRRUST; PMID 19051271
- F2R (coagulation factor II thrombin receptor): SIGNOR, TRRUST; PMID 19051271
- ILK (integrin linked kinase): SIGNOR, TRRUST; PMID 19051271
- MYB (MYB proto-oncogene, transcription factor): SIGNOR, TRRUST; PMID 19051271
- NF1 (neurofibromin 1): SIGNOR, TRRUST; PMID 19051271
- PFDN4 (prefoldin subunit 4): SIGNOR, TRRUST; PMID 19051271
- RAP1A (RAP1A, member of RAS oncogene family): SIGNOR, TRRUST; PMID 19051271
- RBL2 (RB transcriptional corepressor like 2): SIGNOR, TRRUST; PMID 19051271
- RELA (RELA proto-oncogene, NF-kB subunit): GEREDB; PMID 12553906
- RUNX2 (RUNX family transcription factor 2): SIGNOR, TRRUST; PMID 12270142, 21931630
- SRPX (sushi repeat containing protein X-linked): SIGNOR, TRRUST; PMID 19051271

Targets with no sign in the literature, counted as activated by default (8):
- CD7 (CD7 molecule): ExTRI, GEREDB; PMID 18355446, 19937140
- DKK1 (dickkopf Wnt signaling pathway inhibitor 1): TRRUST; PMID 18453541
- MMP9 (matrix metallopeptidase 9): ExTRI; PMID 22791812, 23557174
- CD24 (CD24 molecule): ExTRI; PMID 24193512
- IL10 (interleukin 10): ExTRI, GEREDB; PMID 19090621
- POSTN (periostin): ExTRI, TRRUST; PMID 21801849
- TWIST2 (twist family bHLH transcription factor 2): ExTRI; PMID 11809751
- FBLN5 (fibulin 5): ExTRI; PMID 23557174
